Caption: Schematic representation of the Drosophila escape response pathway. The GFS consists of two descending giant fiber (GF) interneurons that originate in the brain, and downstream neurons and muscles. In the thoracic region, the GFs form mixed (chemical and electrical) synapses with the peripherally synapsing interneuron (PSI), which in turn forms cholinergic synapses with the motoneuron (DLMn) innervating dorsal longitudinal flight muscles. The GFs also directly connect (via mixed synapses) with the TTMn, the motoneuron that innervates the tergo-trochanteral, or jump, muscle. Electrical brain stimulation (green lightning bolt) activates the giant fiber interneurons, and the two output pathways can be monitored by recording from the two muscles (depolarization spikes). Abbreviations: GFS, giant fiber system; DLM, dorsal longitudinal muscle; TTM, tergo-trochanteral muscle. (For interpretation of the references to color in this figure legend, the reader is referred to the Web version of this article.)
Paper: Impact of insulin signaling and proteasomal activity on physiological output of a neuronal circuit in aging Drosophila melanogaster. Hrvoje Augustin, et al. Neurobiol Aging. 2018 Jun;66:149-157. PMC5933513, F1
Pathway figure: Schematic representation of the Drosophila escape response pathway
